Enzyme: SIK2
Organism: Homo sapiens
Modification: phosphorylation
Protein name: Serine/threonine-protein kinase SIK2

Substrates and sites (the sources may list a subunit or partner of the modifying enzyme):
CDK5R1: Ser91 [PhosphoSite, RLIMS-P, SIGNOR, phosphoELM; PMID 24561619]
CEP250: Ser2392 [PhosphoSite, SIGNOR; PMID 20708153]; Ser2394 [PhosphoSite, SIGNOR; PMID 20708153]
CRTC1: Ser151 [dbPTM; PMID 16817901, 17525332, 18669648]
CRTC2: Ser171 [HPRD, KEA, NCI-PID, PhosphoSite, REACH, SIGNOR, Sparser; PMID 15454081, 18669648, 16308421, 20577053, 25484640]
EP300: Ser89 [REACH, RLIMS-P, SIGNOR, Sparser; PMID 26983400]
HDAC5: Ser259 [PhosphoSite]
IRS1: Ser794 [HPRD, KEA, PhosphoSite, REACH, RLIMS-P, SIGNOR, Sparser, dbPTM, phosphoELM; PMID 12624099, 12006586, 15134808, 22207502, 22869320, 22970990, 24841198]
LRP6: Ser1490 [SIGNOR; PMID 35277657]
PIK3R1: Ser154 [PhosphoSite, SIGNOR; PMID 27478041]; Ser541 [PhosphoSite]
SIK2: Ser90 [PhosphoSite]; Ser343 [PhosphoSite, SIGNOR; PMID 27478041]; Ser358 [PhosphoSite]